Reaction: H2O + Acetamide <-> NH3 + Acetate (SABIO-RK)

Pseudomonas aeruginosa: amidase (EC 3.5.1.4).
  - H2O + Acetamide => Acetate + NH3; rate law Michaelis-Menten; recombinant; pH 7.2, 25 °C; kcat/Km(Acetamide) 4400 M^-1 s^-1, Vmax 0.0001508 mol s^-1 g^-1, Km(Acetamide) 0.00133 M, kcat 5.73 s^-1, concentration(Acetamide) 0 to 0.1 M
  - H2O + Acetamide => Acetate + NH3; rate law Michaelis-Menten; recombinant; pH 7.2, 25 °C; Km(Acetamide) 0.00114 M, concentration(Hydroxylamine) 0.01 M, kcat/Km(Acetamide) 1.21e+04 M^-1 s^-1, kcat 13.74 s^-1, Vmax 0.0003617 mol s^-1 g^-1, concentration(Acetamide) 0 to 0.1 M
  - H2O + Acetamide => Acetate + NH3; rate law Michaelis-Menten; recombinant; pH 7.2, 25 °C; concentration(Acetamide) 0 to 0.1 M, Km(Acetamide) 0.00172 M, kcat 21.83 s^-1, Vmax 0.0005745 mol s^-1 g^-1, kcat/Km(Acetamide) 1.27e+04 M^-1 s^-1, concentration(Hydroxylamine) 0.03 M
  - Acetamide + H2O => Acetate + NH3; rate law Michaelis-Menten; recombinant; pH 7.2, 25 °C; kcat/Km(Acetamide) 5700 M^-1 s^-1, Vmax 0.0001065 mol s^-1 g^-1, Km(Acetamide) 0.00071 M, concentration(Acetamide) 0 to 0.1 M, kcat 4.04 s^-1
  - H2O + Acetamide => Acetate + NH3; rate law Michaelis-Menten; recombinant; pH 7.2, 25 °C; concentration(Acetamide) 0 to 0.1 M, Km(Acetamide) 0.00119 M, kcat/Km(Acetamide) 1.18e+04 M^-1 s^-1, Vmax 0.0003688 mol s^-1 g^-1, concentration(Hydroxylamine) 0.01 M, kcat 14.02 s^-1
  - Acetamide + H2O => NH3 + Acetate; rate law Michaelis-Menten; recombinant; pH 7.2, 25 °C; concentration(Acetamide) 0 to 0.1 M, kcat/Km(Acetamide) 1.53e+04 M^-1 s^-1, Vmax 0.0004095 mol s^-1 g^-1, kcat 15.56 s^-1, Km(Acetamide) 0.00102 M, concentration(Hydroxylamine) 0.03 M